2,4,5,2',4',5'-hexachlorobiphenyl
Mytilus galloprovincialis, Comparative Toxicogenomics Database, MeSH C014024

2,4,5,2',4',5'-hexachlorobiphenyl results in increased phosphorylation of protein:
- MAPK1, MAPK8, STAT5A (PMID 12711418)
